PSMA5
Organism: Homo sapiens
Identifier: P28066
Protein name: Proteasome subunit alpha type-5

Regulation collected from pathway and interaction resources:
- PLK1 (Serine/threonine-protein kinase PLK1) acts on PSMA5 [HPRD, PhosphoPoint; PMID 11205743]
- Signalling regulators without a cited paper, each activates PSMA5: IL2 [Wang]
- Signalling regulators without a cited paper, each inhibits PSMA5: PHGDH, SNCA [Wang]
- AR (Androgen receptor) regulates transcription of PSMA5 [HTRIdb; PMID 20610535]
- Small molecules without a cited paper, each acts on PSMA5: 11556711, 25183872, 387447 [CancerDrugsDB]
- Binding partners, no direction known: CCR5 [HPRD, Lit-BM-17; PMID 11877445]; POMP [HINT, Wang; PMID 33961781, 35271311, 38600324]; PSMA1 [HINT, Macrophage, SPIKE, Wang; PMID 15225636, 25599644, 26133119, 27342858, 27428775, 27493187, 27791164, 28292943, 28541292, 29167449, 29568061, 29636472, 30479383, 31283222, 31292253, 31473102, 32134919, 32783951, 33961781, 34045234, 34228444, 34548400, 34702852, 34711951, 35264557, 35271311, 35477760, 35858375, 38097652, 38600324, 9419215, 16713569]; PSMA2 [HINT, Macrophage, SPIKE, Wang; PMID 12376572, 15887188, 27342858, 27428775, 27493187, 27791164, 28292943, 29636472, 31292253, 33961781, 34711951, 35271311, 35477760, 38097652, 9419215, 17145710]; PSMA3 [HINT, Macrophage, SPIKE, Wang; PMID 27342858, 33961781, 35271311, 35477760, 9419215, 16713569]; PSMA4 [HINT, HPRD, IntAct, Macrophage, SPIKE, Wang; PMID 15225636, 25599644, 26133119, 27342858, 27428775, 27493187, 27791164, 28292943, 28541292, 29167449, 29636472, 30479383, 31283222, 31292253, 31473102, 32134919, 32783951, 33961781, 34045234, 34228444, 34548400, 34702852, 34711951, 35271311, 35477760, 35858375, 38097652, 38600324, 9419215]; PSMA6 [HINT, Macrophage, Wang; PMID 17948026, 25599644, 33961781, 34711951, 35271311, 9419215]; PSMA7 [HINT, HPRD, IntAct, Macrophage, SPIKE, Wang; PMID 15225636, 17948026, 25599644, 26133119, 27342858, 27428775, 27493187, 27791164, 28292943, 28541292, 29167449, 29636472, 30479383, 31283222, 31292253, 31473102, 32134919, 32783951, 33961781, 34045234, 34228444, 34548400, 34702852, 34711951, 35264557, 35271311, 35477760, 35858375, 38097652, 38600324, 9419215]; PSMB1 [HINT, Macrophage, Wang; PMID 25599644, 26133119, 27342858, 27428775, 27493187, 27791164, 28292943, 28541292, 29167449, 29636472, 30479383, 31283222, 31292253, 31473102, 32134919, 32783951, 33961781, 34045234, 34228444, 34548400, 34702852, 34711951, 35264557, 35271311, 35477760, 35858375, 38097652, 38600324, 9419215]; PSMB10 [Macrophage, Wang; PMID 9419215]; PSMB2 [HINT, Macrophage, Wang; PMID 33961781, 35271311, 35858375, 9419215]; PSMB3 [HINT, Macrophage, Wang; PMID 33961781, 35271311, 9419215]; PSMB4 [HINT, Macrophage, Wang; PMID 33961781, 35271311, 9419215]; PSMB5 [HINT, Macrophage, Wang; PMID 25599644, 26133119, 27342858, 27428775, 27493187, 27791164, 28292943, 28541292, 29636472, 30479383, 31292253, 31473102, 32134919, 32783951, 33961781, 34548400, 34702852, 34711951, 35264557, 35271311, 35477760, 35858375, 38097652, 38600324, 9419215]; PSMB6 [HINT, Macrophage, Wang; PMID 25599644, 33961781, 35271311, 9419215]; PSMB7 [HINT, Macrophage, Wang; PMID 33961781, 35271311, 9419215]; PSMB8 [HINT, Macrophage, Wang; PMID 29167449, 31283222, 34045234, 34228444, 9419215]; PSMB9 [HINT, Macrophage, Wang; PMID 30833792, 33961781, 9419215]; PSMC1 [HINT, Macrophage, Wang; PMID 30479383, 35271311, 35477760, 15653075, 9620878, 9741626]; PSMC2 [HINT, Macrophage, Wang; PMID 27342858, 27428775, 27791164, 28292943, 28541292, 29636472, 30479383, 32783951, 35271311, 35477760, 35858375, 15653075, 9620878, 9741626]; PSMC3 [HINT, Macrophage, Wang; PMID 27342858, 27428775, 27791164, 28292943, 28541292, 29636472, 30479383, 32783951, 35271311, 35477760, 35858375, 15653075, 9620878, 9741626]; PSMC4 [Macrophage, Wang; PMID 15653075, 9620878, 9741626]; PSMC5 [Macrophage, Wang; PMID 15653075, 9620878, 9741626]; PSMC6 [HINT, Macrophage, Wang; PMID 27342858, 35271311, 15653075, 9620878, 9741626]; PSMD1 [Macrophage, Wang; PMID 15653075, 9620878, 9741626]; PSMD11 [Macrophage, Wang; PMID 15653075, 9620878, 9741626]; PSMD13 [Macrophage, Wang; PMID 15653075, 9620878, 9741626]; PSMD2 [Macrophage, Wang; PMID 15653075, 9620878, 9741626]; PSMD3 [Macrophage, Wang; PMID 15653075, 9620878, 9741626]; PSMD4 [HINT, IntAct, Macrophage, SPIKE, Wang; PMID 16990800, 29426014, 35271311, 15653075, 9620878, 9741626]
- Binding partners, no direction known: PSMD5 [Macrophage, Wang; PMID 15653075, 9620878, 9741626]; PSMD6 [Macrophage, Wang; PMID 15653075, 9620878, 9741626]; PSMD7 [Macrophage, Wang; PMID 15653075, 9620878, 9741626]; PSMD8 [Macrophage, Wang; PMID 15653075, 9620878, 9741626]; PSME1 [HINT, Macrophage, Wang; PMID 33961781, 35271311, 35858375, 15653075]; PSME2 [HINT, Macrophage, Wang; PMID 33961781, 35271311, 35858375, 15653075]; PSME3 [HINT, Wang; PMID 33961781, 35271311]; PSME4 [HINT, Wang; PMID 31473102, 32134919, 33961781, 35271311, 35858375]; PSMF1 [HINT, Wang; PMID 33961781, 35271311]; UCHL5 [HINT, Wang; PMID 18922472, 19490896, 35271311]

Intercellular roles and location: ecm, intracellular